D-alanine biosynthesis in Limosilactobacillus reuteri (strain DSM 20016) (Lactobacillus reuteri)

Class: Amino-acid biosynthesis

Sub-pathway: D-alanine from L-alanine
Step 1 of 1: Alanine racemase, gene alr (Lreu_0255), UniProt A5VI51, EC 5.1.1.1
  L-alanine = D-alanine [RHEA:20249]
  Cofactors: pyridoxal 5'-phosphate
  Function: Catalyzes the interconversion of L-alanine and D-alanine. May also act on other amino acids.
  Evidence for the pathway: by sequence model
